hsa-miR-3680-3p
Mus musculus, miRTarBase

Content: experimentally tested microRNA to target interactions; genes are those of the organism named

Weak evidence from HITS-CLIP聽, PMID 24038734 (1):
P2ry1
